Organism: Pseudomonas paraeruginosa (strain DSM 24068 / PA7) (Pseudomonas aeruginosa (strain PA7))

Sub-pathway: UDP from UMP (UMPK route)
Step 1 of 1: Uridylate kinase, gene pyrH (PSPA7_1485), UniProt A6V1D4, EC 2.7.4.22
  UMP + ATP = UDP + ADP [RHEA:24400]
  Regulation: Inhibited by UTP.
  Location: Cytoplasm
  Evidence for the pathway: by sequence model

Sub-pathway: CTP from UDP
Step 2 of 2: CTP synthase, gene pyrG (PSPA7_1502), UniProt A6V1F1, EC 6.3.4.2
  UTP + L-glutamine + ATP + H2O = CTP + L-glutamate + ADP + phosphate + 2 H(+) [RHEA:26426]
  L-glutamine + H2O = L-glutamate + NH4(+) [RHEA:15889]
  UTP + NH4(+) + ATP = CTP + ADP + phosphate + 2 H(+) [RHEA:16597]
  Regulation: Allosterically activated by GTP, when glutamine is the substrate; GTP has no effect on the reaction when ammonia is the substrate. The allosteric effector GTP functions by stabilizing the protein conformation that binds the tetrahedral intermediate(s) formed during glutamine hydrolysis. Inhibited by the product CTP, via allosteric rather than competitive inhibition.
  Function: Catalyzes the ATP-dependent amination of UTP to CTP with either L-glutamine or ammonia as the source of nitrogen. Regulates intracellular CTP levels through interactions with the four ribonucleotide triphosphates.
  Evidence for the pathway: by sequence model

Pathway: CTP biosynthesis via de novo pathway (pyrimidine metabolism) in Pseudomonas paraeruginosa (strain DSM 24068 / PA7) (Pseudomonas aeruginosa (strain PA7)).
